Caption: Pathway inhibitors (red) can block the production of stimulatory intermediates (statins) or cause them to accumulate (bisphosphonates).
Paper: Targeting γδ T cells for immunotherapy of HIV disease. C David Pauza, et al. Future Virol. ;6(1):73-84. PMC3041588, F3
Pathway figure: Targeting GD T cells for immunotherapy of HIV disease
